Organism: Pseudomonas aeruginosa PAO1
Source: PAMDB

Proteins:
probable N-acetylglucosamine-6-phosphate deacetylase (PA3758)

Metabolites:
Water; Ammonium; acetate; β-D-fructofuranose 6-phosphate; α-D-glucosamine 6-phosphate

Pathway: N -acetylglucosamine degradation I (GLUAMCAT-PWY)